DNA-directed RNA polymerase III subunit RPC8
KEGG ortholog K03022
Symbol: RPC8, POLR3H

Pathways:
RNA polymerase (map03020)
Cytosolic DNA-sensing pathway (map04623)

Functional classification:
KEGG Orthology (KO) > Brite Hierarchies > Protein families: genetic information processing > Transcription machinery
Transcription machinery > Eukaryotic type > RNA polymerase III system > RNA polymerase III > Pol III specific subunits
RNA polymerases [br01611.html] > RNA polymerases in prokaryotes and eukaryotes

Genes in model organisms:
Homo sapiens (human): POLR3H
Mus musculus (house mouse): Polr3h
Drosophila melanogaster (fruit fly): Polr3H
Caenorhabditis elegans (nematode): rpc-25
Saccharomyces cerevisiae (budding yeast): RPC25
Arabidopsis thaliana (thale cress): AT1G06790
Rattus norvegicus (rat): Polr3h
Danio rerio (zebrafish): polr3h
Schizosaccharomyces pombe (fission yeast): rpc25
Oryza sativa japonica (Japanese rice): 4343220

Cross-references:
COG: COG1095

References:
Chiu YH et al. RNA polymerase III detects cytosolic DNA and induces type I interferons through the RIG-I pathway. Cell 138:576-91 (2009) doi:10.1016/j.cell.2009.06.015
